Wnt pathway and its regulation of Beta-catenin in stem cells and cancer
Enteric Bacteria and Cancer Stem Cells. Jun Sun. Cancers (Basel). 2011 Mar;3(1):285-297. PMC3033586, Figure 2

Wnt pathway and its regulation of β-catenin in stem cells and cancer. With Wnt: β-catenin is stabilized and translocated to the nucleus. Nuclear β-catenin binds Tcf, thereby activating Wnt target genes, which in turn regulate stem cells and tumorigenesis. Without Wnt: β-catenin is constitutively degraded.

Possible Homo sapiens genes, matched automatically to the figure's text: APC, CTNNB1, CD44, LGR5, CCND1
